Possible Homo sapiens genes, matched automatically to the figure's text: CASP7, APAF1, CASP6, CASP5, CASP12, CASP8, CASP4, CASP14, CASP2, CASP10, CASP3, CASP1, CASP9, DIABLO, XIAP

Caption: Systems analysis of the apoptosis execution phase. (a) Simplified overview of core signalling processes during the apoptosis execution phase. Associated systems-level features and underlying molecular causes are listed. (b) Kinetic simulations of substrate cleavage by effector caspases correlate well with experimental measurements in individual parental HeLa cells. (c) Mathematical calculations of the time required from MOMP until effector caspases activation in different cancer cell lines correlate well with experimental measurements. (d) Predictions on the consequence of XIAP overexpression on substrate cleavage by effector caspases were experimentally confirmed by measurements in HeLa cells overexpressing XIAP. Substrate cleavage is prolonged, submaximal and sublethal. (e) Mathematical analysis of the consequences of increasing XIAP amounts on effector caspase activity in HeLa cells. The simulations highlight that cells can undergo a sudden transition from apoptosis competent to apoptosis resistant once a critical XIAP concentration is exceeded. Display items in panels (b–e) are results from kinetic systems models of apoptosis execution and were reproduced or modified from previous publications,
Paper: From computational modelling of the intrinsic apoptosis pathway to a systems-based analysis of chemotherapy resistance: achievements, perspectives and challenges in systems medicine. M L Würstle, et al. Cell Death Dis. 2014 May;5(5):e1258. PMC4047923, F3
Pathway figure: Apoptosis execution phase
